carbon disulfide oxidation III (metazoa)
Source: HumanCyc, through Pathway Commons. Organism: Homo sapiens.
Genes (1): CYP2E1
Small molecules (3): carbon disulfide; carbonyl sulfide; hydrogen sulfide
These relations were computed from reaction records, so a cited paper may support only one of the underlying steps.

Binary relations derived from the pathway's reactions:
- carbon disulfide is consumed under control of CYP2E1 [PMID 3760457].
- carbonyl sulfide is used to produce hydrogen sulfide.